diniconazole
Caenorhabditis elegans, Comparative Toxicogenomics Database, MeSH C049346

Effects on cell and tissue processes:
- diniconazole results in decreased hatching, in Ovum (PMID 26987796)
